Glycine, serine, and threonine metabolism in an organism that the file does not name
Subsystem of OptFlux repository model iFF708, a genome-scale metabolic model of an organism that the file does not name. It holds 23 reactions.

1. Aspartokinase (HOM3)
   L-aspartate + ATP -> ADP + 4-phospho-L-aspartate  (cytosol)

2. Aspartate-semialdehyde dehydrogenase (HOM2)
   NADPH + 4-phospho-L-aspartate -> L-aspartate 4-semialdehyde + phosphate + NADP(+)  (cytosol)

3. Homoserine dehydrogenase (HOM6_1)
   L-aspartate 4-semialdehyde + NADH -> L-homoserine + NAD(+)  (cytosol)

4. Homoserine kinase (THR1)
   ATP + L-homoserine -> O-phospho-L-homoserine + ADP  (cytosol)

5. Threonine synthase (THR4_1)
   O-phospho-L-homoserine -> L-threonine + phosphate  (cytosol)

6. Threonine dehydrogenase (U46_)
   L-threonine + NAD(+) -> acetate + glycine + NADH  (cytosol)

7. Aminomethyltransferase, mitochondrial (GCV1_2)
   glycine + NAD(+) + tetrahydrofolate -> 5,10-methylenetetrahydrofolate + NADH + CO2 + NH3  (cytosol)

8. Serine hydroxymethyltransferase, cytosolic (SHM2)
   L-serine + tetrahydrofolate <-> 5,10-methylenetetrahydrofolate + glycine  (cytosol)

9. Alanine--glyoxylate aminotransferase 1 (AGX1)
   L-alanine + glyoxylate <-> glycine + pyruvate  (cytosol)

10. L-threonine dehydratase (CHA1_1)
   L-threonine -> 2-oxobutanoate + NH3  (cytosol)

11. Low specificity L-threonine aldolase (GLY1)
   L-threonine -> acetaldehyde + glycine  (cytosol)

12. D-3-phosphoglycerate dehydrogenase 2 (SER33)
   NAD(+) + 3-phospho-D-glycerate -> 3-phosphonooxypyruvate + NADH  (cytosol)

13. Phosphoserine aminotransferase (SER1_1)
   3-phosphonooxypyruvate + L-glutamate -> O-phosphoserine + 2-oxoglutarate  (cytosol)

14. Phosphoserine phosphatase (SER2)
   O-phosphoserine -> L-serine + phosphate  (cytosol)

15. L-serine dehydratase (SDL1)
   L-serine -> pyruvate + NH3  (cytosol)

16. L-serine dehydratase (CHA1_2)
   L-serine -> pyruvate + NH3  (cytosol)

17. Cystathionine beta-synthase (CYS4)
   L-serine + homocysteine -> L-cystathionine  (cytosol)

18. D-3-phosphoglycerate dehydrogenase 1 (SER3)
   NAD(+) + 3-phospho-D-glycerate -> 3-phosphonooxypyruvate + NADH  (cytosol)

19. Homoserine dehydrogenase (HOM6_2)
   NADPH + L-aspartate 4-semialdehyde -> L-homoserine + NADP(+)  (cytosol)

20. Serine hydroxymethyltransferase, mitochondrial (SHM1)
   L-serine + tetrahydrofolate <-> 5,10-methylenetetrahydrofolate + glycine  (mitochondria)

21. Aminomethyltransferase, mitochondrial (GCV1_1)
   tetrahydrofolate [mitochondria] + glycine [mitochondria] + NAD(+) [mitochondria] -> 5,10-methylenetetrahydrofolate [mitochondria] + NADH [mitochondria] + CO2 [cytosol] + NH3 [cytosol]

22. Glycine dehydrogenase [decarboxylating], mitochondrial (GCV2)
   lipoamide + glycine <-> S-aminomethyldihydrolipoylprotein + CO2  (mitochondria)

23. Threonine dehydratase, mitochondrial (ILV1)
   L-threonine -> NH3 + 2-oxobutanoate  (mitochondria)